Pathway figure: MAPK1 activation is required for cell proliferation in the germinative zone during lens development
Paper: MAPK1 is required for establishing the pattern of cell proliferation and for cell survival during lens development. Dinesh Upadhya, et al. Development. 2013 Apr 1;140(7):1573-1582. PMC3596996, F7

Caption: MAPK1 activation is required for cell proliferation in the germinative zone during lens development. MAPK1 plays a unique role in promoting high mitotic activity in the lens germinative zone. Growth factors (such as FGF and PDGF) released from the anterior margin of the retina (blue) stimulate the RTK-Ras-MAPK1 pathway in the adjacent lens cells (red) through a paracrine mechanism. Cell cycle regulatory proteins downstream of MAPK1 identified in this study include cyclin D1, phospho-H3 and survivin. Upregulation of MAPK3 activity in Mapk1CKO lens cannot compensate for the loss of MAPK1. MAPK1 activity in lens epithelium (yellow) is also essential for cell survival during development.
